RHEA:37979: 2-methyl-6-phytyl-1,4-hydroquinone methyltransferase

Enzyme classification: EC 2.1.1.295, 2-methyl-6-phytyl-1,4-hydroquinone methyltransferase
Equation: 2-methyl-6-phytyl-1,4-benzene-1,4-diol + S-adenosyl-L-methionine = 2,3-dimethyl-6-phytylbenzene-1,4-diol + S-adenosyl-L-homocysteine + H(+)
Left side:
- 2-methyl-6-phytyl-1,4-benzene-1,4-diol [(R,R)-2-methyl-6-phytylhydroquinone]: CHEBI:75920; formula C27H46O2, charge 0; SMILES C/C(=C\Cc1cc(O)cc(C)c1O)CCC[C@H](C)CCC[C@H](C)CCCC(C)C
- S-adenosyl-L-methionine [S-adenosyl-L-methionine zwitterion]: CHEBI:59789; formula C15H23N6O5S, charge 1; SMILES C[S+](CC[C@H]([NH3+])C(=O)[O-])C[C@H]1O[C@@H](n2cnc3c(N)ncnc32)[C@H](O)[C@@H]1O
Right side:
- 2,3-dimethyl-6-phytylbenzene-1,4-diol [(R,R)-2,3-dimethyl-6-phytylhydroquinone]: CHEBI:75921; formula C28H48O2, charge 0; SMILES C/C(=C\Cc1cc(O)c(C)c(C)c1O)CCC[C@H](C)CCC[C@H](C)CCCC(C)C
- S-adenosyl-L-homocysteine [S-adenosyl-L-homocysteine zwitterion]: CHEBI:57856; formula C14H20N6O5S, charge 0; SMILES Nc1ncnc2c1ncn2[C@@H]1O[C@H](CSCC[C@H]([NH3+])C(=O)[O-])[C@@H](O)[C@H]1O
- H(+) [hydron]: CHEBI:15378; formula H, charge 1; SMILES [H+]
Reaction SMILES (left to right): CC1=CC(O)=CC(C/C=C(\C)CCC[C@H](C)CCC[C@H](C)CCCC(C)C)=C1O.C[S+](CC[C@H]([NH3+])C(=O)[O-])C[C@H]1O[C@@H](N2C=NC3=C2N=CN=C3N)[C@H](O)[C@@H]1O>>CC1=C(C)C(O)=C(C/C=C(\C)CCC[C@H](C)CCC[C@H](C)CCCC(C)C)C=C1O.NC1=NC=NC2=C1N=CN2[C@@H]1O[C@H](CSCC[C@H]([NH3+])C(=O)[O-])[C@@H](O)[C@H]1O.[H+]
Status: approved, chemically balanced.
Gene Ontology function: GO:0051741 2-methyl-6-phytyl-1,4-benzoquinone methyltransferase activity
Cross-references: MetaCyc RXN-2542; KEGG R07501

Enzymes curated in Swiss-Prot (5 proteins, 4 organisms):
- Arabidopsis thaliana (Mouse-ear cress): VTE3, 2-methyl-6-phytyl-1,4-hydroquinone methyltransferase, chloroplastic (Q9LY74; experimental; PMID:14508009)
- Synechocystis sp. (strain ATCC 27184 / PCC 6803 / Kazusa): sll0418, 2-methyl-6-phytyl-1,4-hydroquinone methyltransferase (P74388; experimental; PMID:11821038)
- Oryza sativa subsp. japonica (Rice): Os12g0615400, 2-methyl-6-phytyl-1,4-hydroquinone methyltransferase 2, chloroplastic (Q2QM69); ARSM2, 2-methyl-6-phytyl-1,4-hydroquinone methyltransferase 1, chloroplastic (Q6ZLD3)
- Spinacia oleracea (Spinach): 2-methyl-6-phytyl-1,4-hydroquinone methyltransferase, chloroplastic (P23525)

Literature: PMID:14630966, PMID:14508009, PMID:11821038
